Pathway figure: Fully connected network of differential metabolites and genes
Paper: Comprehensive metabolomics and transcriptomics analysis reveals protein and amino acid metabolic characteristics in liver tissue under chronic hypoxia. Hong Liang, et al. PLoS One. 2023;18(9):e0291798. PMC10519603, F5

Caption: The nodes in the rhombus indicate metabolites, and the nodes in the circle indicate genes. The color of the line represents the positive or negative value of the correlation between the two pathways (red represents negative correlation, black represents positive correlation), and the thickness of the line is proportional to the absolute value of the correlation coefficient.
